ModelSEED biochemistry: EC 6.2.1 (part 3 of 3)

307 reactions.

rxn00792 | biotin:CoA ligase (AMP-forming) | PPi + Biotinyl-5-AMP => ATP + H+ + BIOT | EC 6.2.1.11, 6.3.4.10, 6.3.4.11, 6.3.4.15, 6.3.4.9; KEGG R01074; BiGG BACCL, BTNL1; Rhea 31115, 31116, 31117, 31118; also called ATP:biotin adenylyltransferase; Biotin:apo-[carboxylase] ligase (AMP-forming); biotin-[acetyl-CoA-carboxylase] ligase; biotin-acetyl-CoA-carboxylase-ligase
rxn00793 | biotin:CoA ligase (AMP-forming) | ATP + CoA + BIOT <=> PPi + AMP + Biotinyl-CoA | EC 6.2.1.11; dG'0 -2.8 +/- 0.4 kcal/mol (eQuilibrator); KEGG R01075; MetaCyc BIOTIN--COA-LIGASE-RXN; also called biotin CoA synthetase; biotin-CoA ligase; biotinyl coenzyme A synthetase; biotinyl-CoA synthetase
rxn02669 | biotin:CoA ligase (AMP-forming) | CoA + Biotinyl-5-AMP => AMP + H+ + Biotinyl-CoA | EC 6.2.1.11; KEGG R03762; also called Biotinyl-5'-AMP:CoA ligase (AMP-forming); biotinyl-5'-AMP:CoA biotinyltransferase
rxn01182 | 4-Coumarate:CoA ligase (AMP-forming) | ATP + CoA + 4-Coumarate <=> PPi + AMP + 4-Coumaroyl-CoA | EC 6.2.1.12; dG'0 -2.8 +/- 0.4 kcal/mol (eQuilibrator); KEGG R01616; MetaCyc 4-COUMARATE--COA-LIGASE-RXN; BiGG 4CMCOAS, COUCOAFm; Rhea 19641, 19642, 19643, 19644; also called 4-coumarate--CoA ligase; 4-coumarate--coa ligase; 4-coumarate-CoA ligase; 4-coumarate:coenzyme A ligase
rxn01427 | Caffeate:CoA ligase (AMP-forming) | ATP + CoA + Caffeate <=> PPi + AMP + Caffeoyl-CoA | EC 6.2.1.12; dG'0 -1.6 +/- 0.4 kcal/mol (eQuilibrator); KEGG R01943; MetaCyc RXN-1126; BiGG CAFFCOA; Rhea 36299, 36300, 36301, 36302; also called 3,4-Dihydroxy-trans-cinnamate:CoA ligase (AMP-forming); caffeate coa ligase; feruloyl coenzyme A synthetase (AMP forming)
rxn01571 | Ferulate:CoA ligase (AMP-forming) | ATP + CoA + Ferulate <=> PPi + AMP + Feruloyl-CoA | EC 6.2.1.12, 6.2.1.34; dG'0 -2.8 +/- 0.4 kcal/mol (eQuilibrator); KEGG R02194; MetaCyc 6.2.1.34-RXN; BiGG FERULCOAS; Rhea 36251, 36252, 36253, 36254; also called CoA ligase (AMP-forming); ferulate:CoA ligase (ATP-hydrolysing); ferulate:CoASH ligase (ATP-hydrolysing); feruloyl coenzyme A synthetase (AMP forming)
rxn01590 | Sinapate:CoA ligase (AMP-forming) | ATP + CoA + Sinapate <=> PPi + AMP + Sinapoyl-CoA | EC 6.2.1.12; dG'0 -2.9 +/- 0.6 kcal/mol (eQuilibrator); KEGG R02221; MetaCyc RXN-10919
rxn04437 | 4-coumarate:CoA ligase (AMP-forming) | ATP + CoA + 5-Hydroxyferulate <=> PPi + AMP + 5-Hydroxyferuloyl-CoA | EC 6.2.1.12; dG'0 -2.8 +/- 0.4 kcal/mol (eQuilibrator); KEGG R06583; MetaCyc RXN-1122
rxn30362 | p-coumaroyl-CoA formation | ATP + CoA + 4-Coumarate <=> PPi + AMP + 4-Coumaroyl-CoA | EC 6.2.1.12; dG'0 -2.8 +/- 0.4 kcal/mol (eQuilibrator); KEGG R01616; MetaCyc 4-COUMARATE--COA-LIGASE-RXN; BiGG 4CMCOAS, COUCOAFm; Rhea 19641, 19642, 19643, 19644; also called 4-Coumarate:CoA ligase (AMP-forming); 4-coumarate--CoA ligase; 4-coumarate--coa ligase; 4-coumarate-CoA ligase; obsolete duplicate of rxn01182, rxn33539
rxn33539 | 4-coumarate--CoA ligase | ATP + CoA + 4-Coumarate <=> PPi + AMP + 4-Coumaroyl-CoA | EC 6.2.1.12; dG'0 -2.8 +/- 0.4 kcal/mol (eQuilibrator); KEGG R01616; MetaCyc 4-COUMARATE--COA-LIGASE-RXN; BiGG 4CMCOAS, COUCOAFm; Rhea 19641, 19642, 19643, 19644; also called 4-Coumarate:CoA ligase (AMP-forming); 4-coumarate-CoA ligase; 4-coumarate:CoA ligase (AMP-forming); 4-coumarate:coenzyme A ligase; obsolete duplicate of rxn01182, rxn30362
rxn33556 | Sinapate:CoA ligase (AMP-forming) | ATP + CoA + Sinapate <=> PPi + AMP + Sinapoyl-CoA | EC 6.2.1.12; dG'0 -2.9 +/- 0.6 kcal/mol (eQuilibrator); KEGG R02221; MetaCyc RXN-10919; obsolete duplicate of rxn01590
rxn33619 | CoA ligase (AMP-forming) | ATP + CoA + Ferulate <=> PPi + AMP + Feruloyl-CoA | EC 6.2.1.12, 6.2.1.34; dG'0 -2.8 +/- 0.4 kcal/mol (eQuilibrator); KEGG R02194; MetaCyc 6.2.1.34-RXN; BiGG FERULCOAS; Rhea 36251, 36252, 36253, 36254; also called Ferulate:CoA ligase (AMP-forming); ferulate:CoA ligase (ATP-hydrolysing); ferulate:CoASH ligase (ATP-hydrolysing); feruloyl coenzyme A synthetase (AMP forming); obsolete duplicate of rxn01571
rxn33659 | 4-coumarate:CoA ligase (AMP-forming) | ATP + CoA + 5-Hydroxyferulate <=> PPi + AMP + 5-Hydroxyferuloyl-CoA | EC 6.2.1.12; dG'0 -2.8 +/- 0.4 kcal/mol (eQuilibrator); KEGG R06583; MetaCyc RXN-1122; obsolete duplicate of rxn04437
rxn00172 | Acetate:CoA ligase (ADP-forming) | ATP + CoA + Acetate <=> ADP + Phosphate + Acetyl-CoA | EC 6.2.1.13; dG'0 0.7 +/- 0.5 kcal/mol (openTECR); KEGG R00229; MetaCyc ACETATE--COA-LIGASE-ADP-FORMING-RXN; Rhea 15081, 15082, 15083, 15084; also called Acetate thiokinase; Acetate--CoA ligase (ADP-forming); Acetyl-CoA synthetase (ADP-forming); acetate thiokinase
rxn00669 | Propanoate:CoA ligase (ADP-forming) | ATP + CoA + Propionate <=> ADP + Phosphate + Propionyl-CoA | EC 6.2.1.13; dG'0 2.9 +/- 2.1 kcal/mol (dGPredictor); KEGG R00920; MetaCyc PROPANOATECOA-LIGASE-RXN; BiGG ACCOAL, ACCOAL2r; Rhea 29843, 29844, 29845, 29846; also called Propionate thiokinase; Propionate--CoA ligase (ADP-forming); Propionate-CoA synthetase (ADP-forming); acetate-CoA ligase (ADP-forming)
rxn27657 | Acetate--CoA ligase (ADP-forming) | ATP + CoA + Acetate <=> ADP + Phosphate + Acetyl-CoA | EC 6.2.1.13; dG'0 0.7 +/- 0.5 kcal/mol (openTECR); KEGG R00229; MetaCyc ACETATE--COA-LIGASE-ADP-FORMING-RXN; Rhea 15081, 15082, 15083, 15084; also called Acetate thiokinase; Acetate:CoA ligase (ADP-forming); Acetyl-CoA synthetase (ADP-forming); acetate thiokinase; obsolete duplicate of rxn00172, rxn27658, rxn31758
rxn27658 | Acetate--CoA ligase (ADP-forming) | ATP + CoA + Acetate <=> ADP + Phosphate + Acetyl-CoA | EC 6.2.1.13; dG'0 0.7 +/- 0.5 kcal/mol (openTECR); KEGG R00229; MetaCyc ACETATE--COA-LIGASE-ADP-FORMING-RXN; Rhea 15081, 15082, 15083, 15084; also called Acetate thiokinase; Acetate:CoA ligase (ADP-forming); Acetyl-CoA synthetase (ADP-forming); acetate thiokinase; obsolete duplicate of rxn00172, rxn27657, rxn31758
rxn31758 | Acetate--CoA ligase (ADP-forming) | ATP + CoA + Acetate <=> ADP + Phosphate + Acetyl-CoA | EC 6.2.1.13; dG'0 0.7 +/- 0.5 kcal/mol (openTECR); KEGG R00229; MetaCyc ACETATE--COA-LIGASE-ADP-FORMING-RXN; Rhea 15081, 15082, 15083, 15084; also called Acetate thiokinase; Acetate:CoA ligase (ADP-forming); Acetyl-CoA synthetase (ADP-forming); acetate thiokinase; obsolete duplicate of rxn00172, rxn27657, rxn27658
rxn02296 | 6-Carboxyhyxanoate:CoA ligase (AMP-forming) | ATP + CoA + Pimelate <=> PPi + AMP + Pimeloyl-CoA | EC 6.2.1.14; dG'0 -3.2 +/- 1.6 kcal/mol (dGPredictor); KEGG R03209; MetaCyc 6-CARBOXYHEXANOATE--COA-LIGASE-RXN; BiGG CHCOAL; Rhea 14781, 14782, 14783, 14784; also called 6-carboxyhexanoate--coa ligase; 6-carboxyhexanoate-CoA ligase; 6-carboxyhexanoate-CoAligase; 6-carboxyhexanoate:CoA ligase (AMP-forming)
rxn01168 | Arachidonate:CoA ligase (AMP-forming) | ATP + CoA + Arachidonate <=> PPi + AMP + Arachidonyl-CoA | EC 6.2.1.15; dG'0 -3.2 +/- 1.6 kcal/mol (dGPredictor); KEGG R01598; MetaCyc ARACHIDONATE--COA-LIGASE-RXN; Rhea 19713, 19714, 19715, 19716; also called Arachidonate--CoA ligase; arachidonate-CoA ligase; arachidonoyl-CoA synthetase
rxn33826 | Arachidonate--CoA ligase | ATP + CoA + Arachidonate <=> PPi + AMP + Arachidonyl-CoA | EC 6.2.1.15; dG'0 -3.2 +/- 1.6 kcal/mol (dGPredictor); KEGG R01598; MetaCyc ARACHIDONATE--COA-LIGASE-RXN; Rhea 19713, 19714, 19715, 19716; also called Arachidonate:CoA ligase (AMP-forming); arachidonate-CoA ligase; arachidonate:CoA ligase (AMP-forming); arachidonoyl-CoA synthetase; obsolete duplicate of rxn01168
rxn00988 | Acetoacetate:CoA ligase (AMP-forming) | ATP + CoA + Acetoacetate <=> PPi + AMP + Acetoacetyl-CoA | EC 6.2.1.16; dG'0 -0.5 +/- 1.6 kcal/mol (dGPredictor); KEGG R01357; MetaCyc ACETOACETATE--COA-LIGASE-RXN; BiGG ACAC; Rhea 16117, 16118, 16119, 16120; also called acetoacetate-CoA ligase; acetoacetyl-CoA synthetase
rxn31220 | acetyl-CoA synthetase (acetate-CoA ligase), putative | CoA + Propinol adenylate <=> AMP + Propionyl-CoA | EC 6.2.1.17; not balanced as written (CPDFORMERROR)
rxn31224 | acetyl-CoA synthetase (acetate-CoA ligase), putative | ATP + Propionate <=> PPi + Propinol adenylate | EC 6.2.1.17; not balanced as written (CPDFORMERROR)
rxn00971 | Citrate:CoA ligase (ADP-forming) | ATP + CoA + Citrate <=> ADP + Phosphate + (3S)-Citryl-CoA | EC 6.2.1.18; dG'0 -1.7 +/- 0.5 kcal/mol (eQuilibrator); KEGG R01322; MetaCyc CITRATE--COA-LIGASE-RXN; Rhea 21472, 21473, 21474, 21475; also called citrate thiokinase; citrate-CoA ligase; citrate:CoA ligase; citryl-CoA synthetase
rxn05997 | Acid:protein ligase (AMP-forming) | ATP + Protein + Acid <=> PPi + AMP + Acyl-protein thiolester | EC 6.2.1.19; not balanced as written (CPDFORMERROR)
rxn11555 | Acid:protein ligase (AMP-forming) | ATP + Protein + Acid <=> PPi + AMP + Acyl-protein thioester | EC 6.2.1.19; KEGG R01407; not balanced as written (CPDFORMERROR)
rxn18998 | long-chain-fatty-acid:protein ligase (AMP-forming) | ATP + Carboxylates + General-Protein-Substrates <=> PPi + AMP + Acyl-protein-thioesters | EC 6.2.1.19; MetaCyc 6.2.1.19-RXN; also called acyl-protein synthetase; long-chain-fatty-acid-luciferin-component ligase; not balanced as written (MI:C:10/H:20/N:1/O:5/P:1/R:-2/S:1|CI:-2)
rxn43444 | unnamed reaction | ATP + L-Cysteine-Desulfurases + Long-Chain-Fatty-Acids <=> PPi + AMP + LuxE-long-chain-fatty-acyl-L-cysteine | EC 6.2.1.19; MetaCyc 6.2.1.19-RXN
rxn05996 | Long-chain-fatty-acid:[acyl-carrier-protein] ligase (AMP-forming) | ATP + Higher fatty acid + ACP <=> PPi + AMP + H+ + Acyl-[acyl-carrier protein] | EC 6.2.1.20; KEGG R01406; not balanced as written (MI:C:-11/H:-21/N:-2/O:-7/P:-1|CI:2)
rxn07235 | long-chain-fatty-acid:[acyl-carrier-protein] ligase (AMP-forming) | ATP + ACP + Acid <=> PPi + AMP + Acyl-[acyl-carrier protein] | EC 6.2.1.20; KEGG R07325; not balanced as written (CPDFORMERROR)
rxn08014 | myristate-[acyl-carrier-protein] ligase | ATP + Myristic acid + ACP <=> PPi + AMP + Myristoyl-ACP | EC 6.2.1.20; MetaCyc RXN-13266; BiGG AACPS1; Rhea 64888, 64889, 64890, 64891; also called acyl-[acyl-carrier-protein] synthetase (n-C14:0)
rxn08015 | acyl-[acyl-carrier-protein] synthetase  (n-C14:1) | ATP + ACP + tetradecenoate <=> PPi + AMP + H+ + Tetradecenoyl-ACP | EC 6.2.1.20; BiGG AACPS2; also called acyl-[acyl-carrier-protein] synthetase (n-C14:1); not balanced as written (CI:2)
rxn08016 | palmitate-[acyl-carrier-protein] ligase | ATP + Palmitate + ACP <=> PPi + AMP + H+ + Palmitoyl-ACP | EC 6.2.1.20; MetaCyc RXN-13267; BiGG AACPS3; also called acyl-[acyl-carrier-protein] synthetase (n-C16:0); long-chain-fatty-acid-[acyl-carrier-protein] ligase (16:0); not balanced as written (CI:1)
rxn08017 | acyl-[acyl-carrier-protein] synthetase  (n-C16:1) | ATP + ACP + hexadecenoate <=> PPi + AMP + H+ + Hexadecenoyl-ACP | EC 6.2.1.20; BiGG AACPS4; also called acyl-[acyl-carrier-protein] synthetase (n-C16:1); long-chain-fatty-acid-[acyl-carrier-protein] ligase (16:1(9Z)); not balanced as written (CI:2)
rxn08018 | acyl-[acyl-carrier-protein] synthetase  (n-C18:1) | ATP + ACP + octadecenoate <=> PPi + AMP + H+ + Octadecenoyl-ACP | EC 6.2.1.20; BiGG AACPS5; also called acyl-[acyl-carrier-protein] synthetase (n-C18:1); not balanced as written (CI:2)
rxn08019 | stearate-[acyl-carrier-protein] ligase | ATP + ocdca + ACP <=> PPi + AMP + H+ + Octadecanoyl-ACP | EC 6.2.1.20; MetaCyc RXN-13268; BiGG AACPS6; also called acyl-[acyl-carrier-protein] synthetase (n-C18:0); not balanced as written (CI:1)
rxn08020 | laurate-[acyl-carrier-protein] ligase | ATP + ddca + ACP <=> PPi + AMP + Dodecanoyl-ACP | EC 6.2.1.20; MetaCyc RXN-13264; BiGG AACPS7; Rhea 63620, 63621, 63622, 63623; also called acyl-[acyl-carrier-protein] synthetase (n-C12:0)
rxn08021 | acyl-[acyl-carrier-protein] synthetase  (n-C10:0) | ATP + Decanoate + ACP <=> PPi + AMP + Decanoyl-ACP | EC 6.2.1.20; MetaCyc RXN-21395; BiGG AACPS8; Rhea 65004, 65005, 65006, 65007; also called acyl-[acyl-carrier-protein] synthetase (n-C10:0)
rxn08022 | RXN-5741.c | ATP + octanoate + ACP <=> PPi + AMP + Octanoyl-ACP | EC 6.2.1.20, 6.2.1.47; MetaCyc RXN-5741; BiGG AACPS9; Rhea 28022, 28023, 28024, 28025; also called acyl-[acyl-carrier-protein] synthetase (n-C8:0)
rxn13650 | acyl-[acyl-carrier-protein] synthetase (n-C14:0) | ATP + fa1 + ACP <=> PPi + AMP + Iso-C14:0 ACP | EC 6.2.1.20; not balanced as written (MI:C:-11/H:-21/N:-2/O:-7/P:-1/R:-1/S:-1/X:1|CI:2)
rxn13651 | acyl-[acyl-carrier-protein] synthetase (n-C15:0) | ATP + fa3 + ACP <=> PPi + AMP + iso-C15:0 ACP | EC 6.2.1.20; not balanced as written (MI:C:-11/H:-21/N:-2/O:-7/P:-1/R:-1/S:-1/X:1|CI:2)
rxn13653 | acyl-[acyl-carrier-protein] synthetase (n-C17:0) | ATP + fa11 + ACP <=> PPi + AMP + Iso-C17:0 ACP | EC 6.2.1.20; BiGG AACPS13; not balanced as written (MI:C:-11/H:-21/N:-2/O:-7/P:-1/R:-1/S:-1/X:1|CI:2)
rxn13654 | acyl-[acyl-carrier-protein] synthetase (n-C15:1) | ATP + ACP + pentadecenoate (n-C15:1) <=> PPi + AMP + pentadecenoyl-ACP (C15:1ACP) | EC 6.2.1.20; BiGG AACPS14; not balanced as written (MI:C:-11/H:-21/N:-2/O:-7/P:-1/R:-1/S:-1/X:1|CI:1)
rxn13655 | acyl-[acyl-carrier-protein] synthetase (n-C17:1) | ATP + ACP + heptadecenoate (n-C17:1) <=> PPi + AMP + heptadecenoyl ACP (C17:1ACP) | EC 6.2.1.20; BiGG AACPS15; not balanced as written (MI:C:-11/H:-21/N:-2/O:-7/P:-1/R:-1/S:-1/X:1|CI:1)
rxn13656 | acyl-[acyl-carrier-protein] synthetase (n-C15:0) | ATP + ACP + pentadecanoate (n-C15:0) <=> PPi + AMP + pentadecanoyl-ACP (n-C15:0ACP) | EC 6.2.1.20; not balanced as written (MI:C:-11/H:-21/N:-2/O:-7/P:-1/R:-1/S:-1/X:1|CI:1)
rxn13657 | acyl-[acyl-carrier-protein] synthetase (n-C17:0) | ATP + ACP + heptadecanoate (n-C17:0) <=> PPi + AMP + heptadecanoyl-ACP (n-C17:0ACP) | EC 6.2.1.20; not balanced as written (MI:C:-11/H:-21/N:-2/O:-7/P:-1/R:-1/S:-1/X:1|CI:1)
rxn13658 | acyl-[acyl-carrier-protein] synthetase (n-C13:0) | ATP + ACP + Iso-C13:0 <=> PPi + AMP + Iso-C13:0 ACP | EC 6.2.1.20; not balanced as written (MI:C:-11/H:-21/N:-2/O:-7/P:-1/R:-1/S:-1/X:1|CI:1)
rxn19053 | acyl-acyl carrier protein synthetase | ATP + ACP + Long-Chain-Fatty-Acids <=> PPi + AMP + Long-Chain-Acyl-ACPs | EC 6.2.1.20; MetaCyc ACYLACPSYNTH-RXN, RXN-18533; also called acyl-ACP synthetase; acyl-[acyl carrier protein] synthetase; acyl-[acyl-carrier-protein] synthetase; acyl-[acyl-carrier-protein]synthetase; not balanced as written (MI:C:3/H:4/N:1/O:1/R:1|CI:2)
rxn24110 | RXN-5741.p | ATP + octanoate + ACP <=> PPi + AMP + Octanoyl-ACP | EC 6.2.1.20, 6.2.1.47; MetaCyc RXN-5741; BiGG AACPS9; Rhea 28022, 28023, 28024, 28025; also called acyl-[acyl-carrier-protein] synthetase (n-C8:0); obsolete duplicate of rxn08022
rxn26355 | Long-chain-fatty-acid--acyl-carrier protein ligase | ATP + ACP + Fatty-Acids <=> PPi + AMP + Saturated-Fatty-Acyl-ACPs | EC 6.2.1.20; MetaCyc RXN0-5513; not balanced as written (MI:C:6/H:9/N:1/O:1/R:1|CI:1)
rxn26356 | Long-chain-fatty-acid--acyl-carrier protein ligase | ATP + ACP + Fatty-Acids <=> PPi + AMP + Saturated-Fatty-Acyl-ACPs | EC 6.2.1.20; MetaCyc RXN0-5513; not balanced as written (MI:C:6/H:9/N:1/O:1/R:1|CI:1); obsolete duplicate of rxn26355
rxn34741 | long-chain-fatty-acid-[acyl-carrier-protein] ligase (14:0) | ATP + Myristic acid + ACP <=> PPi + AMP + Myristoyl-ACPs | EC 6.2.1.20; MetaCyc RXN-13266
rxn34742 | long-chain-fatty-acid-[acyl-carrier-protein] ligase (16:0) | ATP + Palmitate + ACP <=> PPi + AMP + H+ + Palmitoyl-ACP | EC 6.2.1.20; MetaCyc RXN-13267; BiGG AACPS3; also called acyl-[acyl-carrier-protein] synthetase (n-C16:0); palmitate-[acyl-carrier-protein] ligase; not balanced as written (CI:1); obsolete duplicate of rxn08016
rxn34743 | long-chain-fatty-acid-[acyl-carrier-protein] ligase (16:1(9Z)) | ATP + ACP + hexadecenoate <=> PPi + AMP + H+ + Hexadecenoyl-ACP | EC 6.2.1.20; BiGG AACPS4; also called acyl-[acyl-carrier-protein] synthetase (n-C16:1); not balanced as written (CI:2); obsolete duplicate of rxn08017
rxn06694 | Acetate:citrate-(pro-3S)-lyase(thiol-form) ligase (AMP-forming) | ATP + Acetate + Citrate (pro-3S)-lyase (thiol form) <=> PPi + AMP + Citrate (pro-3S)-lyase (acetyl form) | EC 6.2.1.22; KEGG R04449
rxn19313 | acetate:citrate-(pro-3S)-lyase(thiol-form) ligase (AMP-forming) | ATP + Acetate + DEACETYL-CITRATE-LYASE <=> PPi + AMP + CITRATE-LYASE | EC 6.2.1.22; MetaCyc CITC-RXN; also called [citrate (pro-3S)-lyase] ligase; acetate: SH-[acyl-carrier-protein] enzyme ligase (AMP); acetate:HS-citrate lyase ligase; acetate:[citrate-(pro-3S)-lyase](thiol-form) ligase (AMP-forming); not balanced as written (CPDFORMERROR)
rxn48418 | unnamed reaction | ATP + Acetate + HOLO-CITRATE-LYASE <=> PPi + AMP + CITRATE-LYASE | EC 6.2.1.22; MetaCyc CITC-RXN
rxn06607 | alpha(omega)-Dicarboxylic acid:CoA ligase (AMP-forming) | ATP + CoA + alpha,omega-Dicarboxylic acid <=> PPi + AMP + omega-Carboxyacyl-CoA | EC 6.2.1.23; KEGG R04157
rxn19476 | dicarboxylate-CoA ligase | ATP + CoA + Alpha-omega-dicarboxylates <=> PPi + AMP + H+ + Omega-carboxyacyl-CoAs | EC 6.2.1.23; MetaCyc DICARBOXYLATE--COA-LIGASE-RXN; Rhea 14289, 14290, 14291, 14292; also called carboxylyl-CoA synthetase; dicarboxylyl-CoA synthetase; omega-dicarboxylate:CoA ligase (AMP-forming)
rxn02594 | Phytanate:CoA ligase (AMP-forming) | ATP + CoA + Phytanate <=> PPi + AMP + Phytanoyl-CoA | EC 6.2.1.24; dG'0 -2.8 +/- 0.4 kcal/mol (eQuilibrator); KEGG R03631; MetaCyc PHYTANATE--COA-LIGASE-RXN; also called phytanate-CoA ligase; phytanoyl-CoA ligase
rxn01035 | benzoate:CoA ligase (AMP-forming) | ATP + CoA + Benzoate <=> PPi + AMP + Benzoyl-CoA | EC 6.2.1.25; dG'0 -2.8 +/- 0.4 kcal/mol (eQuilibrator); KEGG R01422; MetaCyc BENZOATE--COA-LIGASE-RXN; Rhea 10132, 10133, 10134, 10135; also called benzoate-CoA ligase; benzoate-coenzyme A ligase; benzoyl CoA synthetase (AMP forming); benzoyl-coenzyme A synthetase
rxn02831 | O-Succinylbenzoate:CoA ligase (AMP-forming) | ATP + CoA + Succinylbenzoate <=> PPi + AMP + Succinylbenzoyl-CoA | EC 6.2.1.26; dG'0 -3.2 +/- 1.6 kcal/mol (dGPredictor); KEGG R04030; MetaCyc O-SUCCINYLBENZOATE-COA-LIG-RXN; BiGG SUCBZL; Rhea 17009, 17010, 17011, 17012; also called 2-succinylbenzoate:CoA ligase (AMP-forming); O-succinylbenzoic acid--CoA ligase; o-succinylbenzoate-CoA ligase; o-succinylbenzoate-CoAligase
rxn24330 | RXN-7614.c | ATP + CoA + Succinylbenzoate <=> ADP + Phosphate + Succinylbenzoyl-CoA | EC 6.2.1.26; dG'0 -0.3 +/- 1.5 kcal/mol (dGPredictor); MetaCyc RXN-7614
rxn00964 | 4-Hydroxybenzoate:CoA ligase (AMP-forming) | ATP + CoA + 4-Hydroxybenzoate <=> PPi + AMP + 4-Hydroxybenzoyl-CoA | EC 6.2.1.27; dG'0 -1.8 +/- 0.4 kcal/mol (eQuilibrator); KEGG R01300; MetaCyc 4-HYDROXYBENZOATE--COA-LIGASE-RXN; Rhea 23116, 23117, 23118, 23119; also called 4-hydroxybenzoate-CoA ligase; 4-hydroxybenzoate-CoA synthetase; 4-hydroxybenzoate-coenzyme A ligase (AMP-forming); 4-hydroxybenzoyl coenzyme A synthetase
rxn03107 | 3alpha,7alpha-Dihydroxy-5beta-cholestanate:CoA ligase (AMP-forming) | ATP + CoA + 3alpha,7alpha-Dihydroxy-5beta-cholestanate <=> PPi + AMP + 3alpha,7alpha-Dihydroxy-5beta-cholestanoyl-CoA | EC 6.2.1.28, 6.2.1.7; dG'0 -2.8 +/- 0.4 kcal/mol (eQuilibrator); KEGG R04507
rxn14212 | 3alpha,7alpha-dihydroxy-5beta-cholestanate:CoA ligase (AMP-forming) | ATP + CoA + 3alpha,7alpha-Dihydroxy-5beta-cholestanate <=> PPi + AMP + (25R)-3alpha,7alpha-Dihydroxy-5beta-cholestanoyl-CoA | EC 6.2.1.28, 6.2.1.7; dG'0 -2.8 +/- 0.4 kcal/mol (eQuilibrator); KEGG R08738; MetaCyc 6.2.1.28-RXN; also called (25R)-3alpha,7alpha-dihydroxy-5beta-cholestan-26-oate:CoA ligase (AMP-forming); 3alpha,7alpha-dihydroxy-5beta-cholestanate-CoA ligase; 3alpha,7alpha-dihydroxy-5beta-cholestanoyl coenzyme A synthetase; DHCA-CoA ligase
rxn18999 | 3alpha,7alpha-dihydroxy-5beta-cholestanoyl coenzyme A synthetase | ATP + CoA + 3alpha,7alpha-Dihydroxy-5beta-cholestanate <=> PPi + AMP + (25R)-3alpha,7alpha-Dihydroxy-5beta-cholestanoyl-CoA | EC 6.2.1.28, 6.2.1.7; dG'0 -2.8 +/- 0.4 kcal/mol (eQuilibrator); KEGG R08738; MetaCyc 6.2.1.28-RXN; also called (25R)-3alpha,7alpha-dihydroxy-5beta-cholestan-26-oate:CoA ligase (AMP-forming); 3alpha,7alpha-dihydroxy-5beta-cholestanate-CoA ligase; 3alpha,7alpha-dihydroxy-5beta-cholestanate:CoA ligase (AMP-forming); DHCA-CoA ligase; obsolete duplicate of rxn14212
rxn01842 | Phenylacetate:CoA ligase | ATP + CoA + PACT => PPi + AMP + H+ + Phenylacetyl-CoA | EC 6.2.1.30; dG'0 -18.4 +/- 0.6 kcal/mol (eQuilibrator); KEGG R02539; MetaCyc PHENYLACETATE--COA-LIGASE-RXN, RXN-10819; BiGG PACCOAL, PACCOALr; also called PA-CoA ligase; phenacyl coenzyme A synthetase; phenylacetate-CoA ligase; phenylacetate:CoA ligase (AMP-forming)
rxn30045 | phenylacetate-CoA ligase | ATP + CoA + PACT => PPi + AMP + H+ + Phenylacetyl-CoA | EC 6.2.1.30; dG'0 -18.4 +/- 0.6 kcal/mol (eQuilibrator); KEGG R02539; MetaCyc PHENYLACETATE--COA-LIGASE-RXN, RXN-10819; BiGG PACCOAL, PACCOALr; also called PA-CoA ligase; Phenylacetate:CoA ligase; phenacyl coenzyme A synthetase; phenylacetate:CoA ligase (AMP-forming); obsolete duplicate of rxn01842
rxn39345 | Phenylacetate:CoA ligase | ATP + CoA + Phenylacetic acid <=> PPi + AMP + Phenylacetyl-CoA | EC 6.2.1.30; dG'0 -3.5 +/- 0.6 kcal/mol (eQuilibrator); KEGG R02539; MetaCyc RXN-10819; Rhea 20956, 20957, 20958, 20959
rxn02140 | 2-Furoate:CoA ligase (AMP-forming) | ATP + CoA + 2-Furoate <=> PPi + AMP + 2-Furoyl-CoA | EC 6.2.1.31; dG'0 -1.5 +/- 0.4 kcal/mol (eQuilibrator); KEGG R02986; MetaCyc 2-FUROATE--COA-LIGASE-RXN; Rhea 19269, 19270, 19271, 19272; also called 2-furoate-CoA ligase; 2-furoyl coenzyme A synthetase
rxn00723 | Anthranilate:CoA ligase (AMP-forming) | ATP + CoA + Anthranilate <=> PPi + AMP + Anthranilyl-CoA | EC 6.2.1.32; dG'0 -2.8 +/- 0.4 kcal/mol (eQuilibrator); KEGG R00982; MetaCyc AMINOBENZCOALIG-RXN; Rhea 10828, 10829, 10830, 10831; also called 2-aminobenzoate coenzyme A ligase; 2-aminobenzoate-CoA ligase; 2-aminobenzoate-coenzyme A ligase; anthranilate-CoA ligase
rxn02764 | 4-chlorobenzoate:CoA ligase | ATP + CoA + 4-Chlorobenzoate <=> PPi + AMP + 4-Chlorobenzoyl-CoA | EC 6.2.1.33; KEGG R03932; MetaCyc 6.2.1.33-RXN; Rhea 23220, 23221, 23222, 23223; also called 4-chlorobenzoate-CoA ligase
rxn07905 | 4-fluorobenzoate:CoA ligase | ATP + CoA + 4-Fluorobenzoate <=> PPi + AMP + 4-Fluorobenzoyl-CoA | EC 6.2.1.33; KEGG R08117
rxn06959 | trans-ferulate:CoASH ligase (ATP-hydrolysing) | ATP + CoA + Ferulate <=> Feruloyl-CoA + Products of ATP breakdown | EC 6.2.1.34; KEGG R05744; not balanced as written (CPDFORMERROR)
rxn16317 | acetate:[acyl-carrier-protein] ligase (AMP-forming) | ATP + Acetate + ACP <=> PPi + AMP + Acetyl-ACP | EC 6.2.1.35; KEGG R09475; Rhea 31339, 31340, 31341, 31342
rxn25831 | [acyl-carrier protein]:acetate ligase | ATP + Acetate + Malonate-Decarboxylases-Thiol-Form <=> PPi + AMP + Malonate-Decarboxylases-Acetyl-Form | EC 6.2.1.35; MetaCyc RXN-9776; also called ACP-SH:acetate ligase; HS-acyl-carrier protein:acetate ligase; MadH; acetate:[acyl-carrier-protein] ligase (AMP-forming); not balanced as written (CPDFORMERROR)
rxn45773 | unnamed reaction | ATP + Acetate + Holo-malonate-decarboxylases <=> PPi + AMP + Malonate-Decarboxylases-Acetyl-Form | EC 6.2.1.35; MetaCyc RXN-9776
rxn16146 | 3-hydroxypropionate:CoA ligase (AMP-forming) | PPi + AMP + 3-Hydroxypropanoyl-CoA <=> ATP + CoA + Hydracrylic acid | EC 6.2.1.36; KEGG R09286; MetaCyc RXN-9086; Rhea 26534, 26535, 26536, 26537; also called 3-hydroxypropionate-CoA ligase; 3-hydroxypropionyl-CoA synthase; 3-hydroxypropionyl-CoA synthetase (AMP-forming); hydroxypropionate:CoA ligase (AMP-forming)
rxn16432 | 3-hydroxybenzoate:CoA ligase (AMP-forming) | ATP + CoA + 3-Hydroxybenzoate <=> PPi + AMP + 3-Hydroxybenzoyl-CoA | EC 6.2.1.37; dG'0 -2.9 +/- 0.4 kcal/mol (eQuilibrator); KEGG R09589; MetaCyc RXN-7488; Rhea 25070, 25071, 25072, 25073; also called 3-hydroxybenzoate-CoA ligase; 3-hydroxybenzoate-coenzyme A ligase (AMP-forming); 3-hydroxybenzoyl coenzyme A synthetase; 3-hydroxybenzoyl-CoA ligase
rxn46977 | unnamed reaction | ATP + CoA + 2-hydroxy-7-methoxy-5-methyl-1-naphthoate <=> PPi + AMP + 2-hydroxy-7-methoxy-5-methyl-1-naphthoyl-CoA | EC 6.2.1.43; dG'0 -2.8 +/- 0.4 kcal/mol (eQuilibrator); MetaCyc RXN-15307; Rhea 41644, 41645, 41646, 41647
rxn47339 | unnamed reaction | ATP + L-Cysteine-Desulfurases + N-Alkylglycine <=> PPi + AMP + S-ubiquitinyl-UAP-E1-L-cysteine | EC 6.2.1.45; MetaCyc UBIQUITIN--PROTEIN-LIGASE-RXN
rxn44314 | unnamed reaction | ATP + ACP + (+)-threo-2-amino-3-methylpentanoate <=> PPi + AMP + CmaA-L-allo-isoleucine | EC 6.2.1.46; MetaCyc RXN-16278; not balanced as written (MI:C:3/H:4/N:1/O:1/R:1|CI:2)
rxn46514 | unnamed reaction | ATP + ACP + Long-Chain-Fatty-Acids <=> PPi + AMP | EC 6.2.1.49; MetaCyc RXN-18531; not balanced as written (MI:C:-24/H:-45/N:-2/O:-8/P:-1/R:-2/S:-1|CI:2)
rxn47226 | unnamed reaction | ATP + 4-Hydroxybenzoate + ACP <=> PPi + AMP + 4-Hydroxybenzoyl-pks15 | EC 6.2.1.50; MetaCyc RXN-18535; not balanced as written (MI:C:3/H:4/N:1/O:1/R:1|CI:2)
rxn44361 | unnamed reaction | ATP + ACP + 19-(4-hydroxyphenyl)nonadecanoate <=> PPi + AMP + 19-4-hydroxyphenyl-nonadecanoyl-PpsAE | EC 6.2.1.51; MetaCyc RXN-18537; not balanced as written (MI:C:3/H:4/N:1/O:1/R:1|CI:2)
rxn43874 | unnamed reaction | ATP + CoA + (4R)-2-(6-hydroxy-1,3-benzothiazol-2-yl)-4,5-dihydro-1,3-thiazole-4-carboxylate <=> PPi + AMP + L-firefly luciferyl-CoA | EC 6.2.1.52; dG'0 -2.9 +/- 0.4 kcal/mol (eQuilibrator); MetaCyc RXN-18849; Rhea 54748, 54749, 54750, 54751
rxn41986 | unnamed reaction | ATP + L-Proline + ACP <=> PPi + AMP + Peptidyl-Carrier-Protein-L-proline | EC 6.2.1.53; MetaCyc RXN-19068; not balanced as written (MI:C:3/H:4/N:1/O:1/R:1|CI:2)
rxn47312 | unnamed reaction | ATP + D-Alanine + ACP <=> PPi + AMP + D-Ala-DltC | EC 6.2.1.54; MetaCyc RXN-18014; not balanced as written (MI:C:3/H:4/N:1/O:1/R:1|CI:2)
rxn41451 | unnamed reaction | ATP + L-Cysteine-Desulfurases + N-Alkylglycine <=> PPi + AMP + S-SAMP-SAP-E1-L-cysteine | EC 6.2.1.55; MetaCyc RXN-18794